Relations of Homo sapiens AHNAK2 in Comparative Toxicogenomics Database, through Pathway Commons
Pathway Commons computed the links between genes from records about chemicals. Many just mean that two genes share a chemical or a treatment in the cited papers.

AHNAK2 has its expression controlled by CGB3 [PMID 19955106]; CGB5 [PMID 19955106]; CGB8 [PMID 19955106]; FGF2 [PMID 37664457]; INS [PMID 28628672]; NOG [PMID 27188386]; PIK3CA [PMID 20453058].
AHNAK2 has its state changed by AQP7 [PMID 11972053, 32406909]; AQP9 [PMID 11972053, 19341753, 32406909]; AS3MT [PMID 28537708, 32406909]; CTSL [PMID 23968587, 32406909]; GSTO1 [PMID 16930657, 32406909]; PNP [PMID 12928150, 19248796, 32406909]; SLCO1B1 [PMID 16479312, 32406909].
AHNAK2 is affected by 17beta-estradiol [PMID 14699072, 31614463]; 2,3,7,8-tetrachlorodibenzodioxine [PMID 21570461, 22298810]; 3-isobutyl-1-methyl-7H-xanthine [PMID 28628672]; 4,4'-sulfonyldiphenol [PMID 28628672, 31945527, 34186270]; 5-aza-2'-deoxycytidine [PMID 23300844]; Bisphenol B [PMID 34186270]; FR900359 [PMID 37730182]; Lactic Acid [PMID 30851411]; N(alpha)-methyl-L-tryptophan [PMID 31054353]; N-methyl-4-phenylpyridinium [PMID 24810058]; Vitamin E [PMID 19244175]; acrolein [PMID 32699268]; acrylamide [PMID 28959563, 32763439]; aflatoxin B1 [PMID 20106945]; aldehyde [PMID 25014914]; alpha-pinene [PMID 32699268]; aristolochic acid A [PMID 33212167]; arsenite(3-) [PMID 32406909]; benzo[a]pyrene [PMID 22228805, 27901495, 32234424, 32717239]; bis(2-ethylhexyl) phthalate [PMID 31163220]; bisphenol A [PMID 27685785, 28628672, 29275510, 34186270, 35479511, 37567409]; bisphenol F [PMID 28628672]; buserelin [PMID 19955106]; butanal [PMID 26079696]; cadmium dichloride [PMID 26472689].
AHNAK2 is affected by carbamazepine [PMID 25979313]; chloropicrin [PMID 26352163]; cisplatin [PMID 23300844]; cobalt dichloride [PMID 19320972]; cyclosporin A [PMID 27989131]; dexamethasone [PMID 28628672]; diallyl trisulfide [PMID 34995734]; dimethylarsinous acid [PMID 23487506]; dorsomorphin [PMID 27188386]; doxorubicin [PMID 29385562, 29803840, 30031762]; entinostat [PMID 26272509, 27188386]; indometacin [PMID 28628672]; isobutanol [PMID 29432896]; ivermectin [PMID 32959892]; mercury dichloride [PMID 27188386]; nickel sulfate [PMID 18651567]; ozone [PMID 32699268]; pentanal [PMID 26079696]; phenylmercury acetate [PMID 27188386]; polychlorobiphenyl [PMID 21334430]; potassium chromate [PMID 22714537]; propanal [PMID 26079696]; quercitrin [PMID 25193878]; silicon dioxide [PMID 25895662]; sodium arsenite [PMID 33939924].
AHNAK2 is affected by sunitinib [PMID 31533062]; temozolomide [PMID 31758290]; thimerosal [PMID 27188386]; trichostatin A [PMID 27188386]; tris(2-butoxyethyl) phosphate [PMID 29024780]; urethane [PMID 28818685]; valproic acid [PMID 23179753, 24383497, 25979313, 26272509, 27188386, 28001369 and 1 more]; volatile organic compound [PMID 32699268]; vorinostat [PMID 18769122, 27188386]; zoledronic acid [PMID 24714768].
AHNAK2 is in a complex with CAPRIN1; G3BP1.